RBP4 signalling
Organism: Mus musculus
Source: CellChatDB v2

Ligand -> receptor pairs (+ joins subunits):
- Rbp4 -> Stra6 (secreted signaling; PMID 33199363)

Ligand-side genes: Rbp4 (Retinol-binding protein 4)
Receptor genes: Stra6 (Receptor for retinol uptake STRA6)